Organism: Lactococcus garvieae (strain Lg2) (Enterococcus seriolicida)

Member: Epoxyqueuosine reductase, gene queG (LCGL_1328), UniProt F9VEN7, EC 1.17.99.6
  epoxyqueuosine(34) in tRNA + AH2 = queuosine(34) in tRNA + A + H2O [RHEA:32159]
  Cofactors: cob(II)alamin, [4Fe-4S] cluster
  Location: Cytoplasm
  Evidence for the pathway: by sequence model

Pathway: tRNA-queuosine biosynthesis (trna modification) in Lactococcus garvieae (strain Lg2) (Enterococcus seriolicida).
